EC 3.1.26.5: ribonuclease P (BRENDA) (part 14 of 16)
Reaction: endonucleolytic cleavage of RNA, removing 5'-extranucleotides from tRNA precursor

Cloning (continued):
- genes PRORP1 and PRORP2, recombinant expression of C-terminally His6-tagged PRORP1 and of C-terminally His6-tagged and N-terminally GST-tagged PRORP2 in Escherichia coli; Trypanosoma brucei [Taschner 2012]
- genes rnpA and rnpB, recombinant expression of GST-tagged wild-type and mutant proteins and RNA in Escherichia coli strain BL21(DE3)pLysS; Thermotoga maritima [Reiter 2012]
- N-terminal His-tagged RNase P protein overexpressed; Bacillus subtilis, Escherichia coli [Cuzic-Feltens 2009]
- organellar (AtPRORP1) and the two nuclear (AtPRORP2,3) single-polypeptide RNase P isoenzymes from Arabidopsis thaliana confer viability to Escherichia coli cells with a lethal knockdown of its endogenous RNA-based RNase P; Arabidopsis thaliana [Goessringer 2017]
- overexpression in Escherichia coli; Synechocystis sp. [Pascual 1996]
- overexpression in Escherichia coli BL21(DE3) Rosetta cells; Pyrococcus furiosus [Tsai 2006]
- overexpression of native and selenomethionine-containing wild-type protein subunit Ph1877p, and mutant protein subunits Ph1788p in Escherichia coli; Pyrococcus horikoshii [Takagi 2004]
- overexpression of the protein subunit in Escherichia coli; Thermotoga maritima [Paul 2001a]
- overproduced in Escherichia coli; Bacillus subtilis [Niranjanakumari 1998]
- pET-15b-derived plasmid endcoding the C5 protein expressed in Escherichia coli BL21(DE3). Into pUC19 vector and transformed into Escherichia coli strain JM109; Escherichia coli [Honda 2010]
- plasmids carrying the M1GS constructs delivered to murine cytomegalovirus-infected mice by a hydrodynamic transfection procedure; Escherichia coli [Lundblad 2010]
- PRORP1-PRORP3, phylogenetic analysis, overview; Arabidopsis thaliana [Gobert 2010]
- protein overexpressed in Escherichia coli with an N-terminal hexahistidyl tag, RNA subunit produced by run-off in vitro T7 transcription from plasmid pDW98 linearized with BsaAI; Escherichia coli [Li 2010]
- ribonuclease P protein components 1, 2, 3 and 4 are expressed in Escherichia coli cells, and the resulting proteins Ph1481p, Ph1601p, Ph1771p, and Ph1877p are purified to apparent homogeneity in a set of column chromatographies. RNase P reconstituted of four proteins with the in vitro transcripted Pyrococcus horikoshii RNase P RNA exhibits enzymatic properties like those of native enzyme; Pyrococcus horikoshii [Kouzuma 2003]
- RPP21 and RPP29. RPP29/pET-33b plasmid transformed into Escherichia coli BL21(DE3) Rosetta cells; Pyrococcus furiosus [Xu 2009]
- subunits DRpp29 and RNase P; Dictyostelium discoideum [Stamatopoulou 2010]
- tagged overexpression of MRPP1, MRPP2 and MRPP3 in human cells; Homo sapiens [Holzmann 2009]
- the enzyme confers viability to Escherichia coli cells with a lethal knockdown of its endogenous RNA-based RNase P; Arabidopsis thaliana [Goessringer 2017]
- the RNase P ribozyme subunit is expressed in Escherichia coli BL21(DE3) cells; Escherichia coli [Suwa 2009]

Purification:
- 11675fold; Trypanosoma brucei [Salavati 2001]
- affinity purification; Homo sapiens [Lai 2010a]
- affinity purified; Saccharomyces cerevisiae [Lai 2010a]
- by Ni-NTA affinity chromatography; Escherichia coli [Li 2010]
- copurified with nuclear RNAs by aptamer-streptavidin affinity chromatography and TAP column chromatography; Saccharomyces cerevisiae [Coughlin 2008]
- DEAE-Sepharose column chromatography and Sephacryl S-100 gel filtration; Homo sapiens [Reiner 2008]
- HiTrap column chromatography and C4 reversed-phase high performance liquid chromatography; Pyrococcus furiosus [Amero 2008]
- mitochondrial enzyme, and RNase P partially; Homo sapiens [Xiao 2002]
- MRPP1, affinity purified; Homo sapiens [Holzmann 2009]
- native nuclear enzyme partially purified from leaves employing anion exchange chromatography, and from floral buds employing two different steps of anion exchange chromatography, ammonium sulfate fractionation, and gel filtration, purification of recombinant His6-tagged proteins StPop5 and StRpp25 from Escherichia coli strain BL21(DE3); Solanum tuberosum [Singh 2013]
- Ni-NTA column chromatography; Escherichia coli [Li 2009]
- nuclear enzyme; Saccharomyces cerevisiae [Xiao 2002]
- P protein purified by ion exchange chromatography under denaturing conditions; Bacillus subtilis [Hsieh 2009b]
- partial; Escherichia coli, Saccharomyces cerevisiae, Schizosaccharomyces pombe, Homo sapiens, Gallus gallus [Robertson 1972, Hollingsworth 1986, Kline 1981, Doersen 1985, Bowman 1980]
- partial purification into protein and RNA subunit. Reconstitution of homologous enzyme complex and heterologous enzyme complexes with subunits from the Escherichia coli enzyme; Homo sapiens [Gold 1986]
- partial. The RNase P RNA lacks essential secondary structures required for the recognition of pre-tRNA and as a result is not catalytically active in vitro; Methanocaldococcus jannaschii [Andrews 1999]
- partially; Methanothermobacter thermautotrophicus, Spinacia oleracea, Saccharomyces cerevisiae [Andrews 2001, Xiao 2001, Thomas 2000b]
- partially from 800-900fold over the chloroplast lysate; Spinacia oleracea [Thomas 2000a]
- partially purified; Methanothermobacter thermautotrophicus, Bacillus subtilis [Lai 2010a, McClain 2010a]
- partially purified by DEAE Sepharose column chromatography; Homo sapiens [Bassett 2008]
- partially purified by ion-exchange chromatography; Escherichia coli [McClain 2010a]
- partially, 2400fold; Methanocaldococcus jannaschii [Andrews 2001]
- phosphocellulose column chromatography; Homo sapiens [Vourekas 2009]
- Pop6 and Pop7; Saccharomyces cerevisiae [Perederina 2010]
- protein component; Bacillus subtilis [Niranjanakumari 1998]
- protein moiety. Reconstitution of the holoenzyme when mixed with M1 RNA; Escherichia coli [Kole 1981]
- purification and report of a stepwise reconstitution of 8-component RNase P (RNA plus proteins Pop1, Pop4, Pop5, Pop6, Pop7, Pop8, Rpp1); Saccharomyces cerevisiae [Perederina 2018]
- purification of the recombinant protein and RNA components and reconstitution of the holoenzyme in vitro; Mycobacterium tuberculosis [Singh 2016]
- purified to homogeneity by using cation-exchange and reversed-phase chromatography; Pyrococcus furiosus [Tsai 2006]
- Q sepharose column chromatography; Geobacillus stearothermophilus [Kazantsev 2009]
- recombinant C-terminally His6-tagged PRORP1 from Escherichia coli by nickel affinity chromatography, recombinant C-terminally His6-tagged and N-terminally GST-tagged PRORP2 from Escherichia coli by nickel and glutathione affinity chromatography, and proteolytical cleavage of the GST-tag, both proteins ar further purified by gel filtration; Trypanosoma brucei [Taschner 2012]
- recombinant enzyme; Synechocystis sp. [Pascual 1996]
- recombinant enzyme from Escherichia coli strain BL21(DE3) by cation exchange and metal chelating affinity chromatography; Ostreococcus tauri [Lai 2011]
- recombinant enzyme from Escherichia coli strain Rosetta (DE3)pLysS by nickel affinity chromatography; Arabidopsis thaliana [Krehan 2012]
- recombinant GST-tagged wild-type and mutant proteins and RNA from Escherichia coli strain BL21(DE3)pLysS; Thermotoga maritima [Reiter 2012]
- recombinant His-tagged subunits Rpp14, Rpp20, Rpp21, Rpp25, Rpp29, Rpp30, Rpp38, Rpp40, and hPop5 from Escherichia coli as soluble and refolded proteins; Homo sapiens [Reiner 2011]
- recombinant protein and RNA subunits H1, Rpp21, and Rpp29 from Escherichia coli; Homo sapiens [Mann 2003]
- recombinant protein subunit from Escherichia coli, to homogeneity; Thermotoga maritima [Paul 2001a]
- recombinant protein subunit Rpp25, and native wild-type enzyme from HeLa cells; Homo sapiens [Guerrier-Takada 2002]
- recombinant untagged and His-tagged enzymes; Bacillus subtilis, Escherichia coli [Hansen 2001]
- recombinant wild-type and mutant protein subunits from Escherichia coli; Pyrococcus horikoshii [Takagi 2004]
- ribonuclease P protein components 1, 2, 3 and 4 are expressed in Escherichia coli cells, and the resulting proteins Ph1481p, Ph1601p, Ph1771p, and Ph1877p are purified to apparent homogeneity in a set of column chromatographies. RNase P reconstituted of four proteins with the in vitro transcripted Pyrococcus horikoshii RNase P RNA exhibits enzymatic properties like those of native enzyme; Pyrococcus horikoshii [Kouzuma 2003]
- RNA moiety; Bacillus subtilis, Escherichia coli [Guerrier-Takada 1983]
- RNA subunit, partial; Clostridium sporogenes [Roselli 1990]
- RNase P from nucleus; Saccharomyces cerevisiae [Jarrous 2002]
- RNase P from Sulfolubus solfataricus is purified 800fold by Trisacryl-DEAE, and Sepharose CL-6B chromatographies and Cs2S04 buoyant density centrifugation; Saccharolobus solfataricus [Darr 1990]
- RPP21 and RPP29. RPP29 eluted and ultrafiltrated; Pyrococcus furiosus [Xu 2009]
- SP-Sepharose column chromatography; Pyrococcus horikoshii [Honda 2008]
- tandem affinity chromatography; Saccharomyces cerevisiae [Esakova 2008]
- tandem affinity purification tag chromatography, calmodulin affinity resin chromatography, and DEAE Sepharose column chromatography; Saccharomyces cerevisiae [Hsieh 2009a]
- to homogeneity; Aspergillus nidulans [Gopalan 2002]

Renaturation:
- heterologous reconstitution of the holoenzyme using the RNA subunit from in vitro transcription and the recombinant protein subunit from overexpression in Escherichia coli, maximal activity at a ratio of 1:10 protein to RNA components; Thermotoga maritima [Paul 2001a]
- reconstitution of a functional mini-enzyme from protein subunits Rpp21 and Rpp29 with the RNA subunit H1, all 3 coponents are essential for reconstitution; Homo sapiens [Mann 2003]
- reconstitution of a heterologous holoenzyme with a bacterial protein subunit and the plastid-encoded RNA subunit; Cyanophora paradoxa [Gopalan 2002]
- renaturation conditions for nearly 95% uniformly folded populations of enzyme or RNA substrate are: heating to 95°C for 3 min without divalent cation, cooling to 37°C and incubation in the presence of divalent cation for at least 15 min; Bacillus subtilis [Christian 2002b]

Application:
- magnetic sensor technique suitable for the measurement of specific RNA-protein interactions, whereby properties of the streptavidin-coated magnetic beads decide on success or failure of the technique; Escherichia coli [Li 2010]
- analysis (coupling DNA micro-arrays with conditional mutants of RNase P in yeast is a powerful approach to conduct genomewide searches and identify new substrates (e.g., polycistronic mRNAs, snoRNAs)); Saccharomyces cerevisiae [Lai 2010a]
- analysis (fluorescein labeling has only a modest effect on the binding affinity of pre-tRNA and this fluorescent titration method may be useful for rapidly measuring the affinity of RNase P for a wide variety of substrates); Bacillus subtilis [Hsieh 2009b]
- analysis (potential for using RNase P ribozymes as gene-targeting agents against any mRNA sequences, and using the selection procedure and a general approach for the engineering of RNase P ribozymes); Escherichia coli [Kilani 2000]
- analysis (real-time fluorescence-based assay to monitor RNase P activity and rapidly identify inhibitors using a mini-helix and a pre-tRNA-like bipartite substrate); Thermotoga maritima [Madrigal-Carrillo 2019]
- biotechnology (RNA-mediated RNA cleavage events are being increasingly exploited to disrupt RNA function, an important objective in post-genomic biology. RNase P, a ribonucleoprotein enzyme that catalyzes the removal of 5'-leaders from precursor tRNAs, has previously been utilized for sequence-specific cleavage of cellular RNAs); Methanothermobacter thermautotrophicus, Pyrococcus furiosus, Methanocaldococcus jannaschii, Methanococcus maripaludis [Cho 2011]
- biotechnology (RNase P of Escherichia coli contains a catalytic RNA subunit (M1 RNA) that can be engineered to cleave tRNA-like substrates and other target RNAs, including specific mRNAs. The enzyme can be expressed in infected human U373MG cells or fibroblasts, or in murine PA317 cells, and therein be used for inhibition of targeting and cleavage of host RNA by Human cytomegalovirus enzyme, HCMV strain AD169, through blocking substrate mRNA expression, methods of using engineered RNase P catalytic RNA for in vitro and in vivo in trans-cleavage of target viral mRNA, overview. customized M1GS RNA and full-length RNase P are effective in cleaving both viral and cellular mRNAs and blocking their expression in cultured cells); Escherichia coli [Bai 2012]
- medicine (Acinetobacter baumannii is a problematic pathogen that is commonly resistant to multiple antibiotics. The RNase P endonucleolytic activity is characterized by having structural but not sequence substrate requirements. This property leads to development of EGS technology, which consists of utilizing a short antisense oligonucleotide that when forming a duplex with a target RNA induces its cleavage by RNase P. External guide sequence (EGS) technology can be a viable option for designing therapeutic alternatives to treat multiresistant Acinetobacter baumannii infections); Acinetobacter baumannii [Davies-Sala 2018]
- medicine (RNase P RNA is a drug target for aminoglycoside-arginine conjugates); Bacillus subtilis [Berchanski 2008]
- medicine (RNase P ribozyme variant (with a point mutation at nucleotide 95 of RNaseP catalytic RNA G95U that increases the rate of cleavage, and another mutation at A200C that enhances substrate binding of the ribozyme) is highly effective in inhibiting herpes simplex virus 1 gene expression); Escherichia coli [Zou 2004]
- medicine (RNase P technology is a potential antiviral agent. Advantage of the external guide sequences technology over the M1GSs technology in therapy is the use of the endogenous RNase P enzyme and external guide sequences are much shorter than M1GSs. Advantage of random external guide sequences technique is that it will identify target sites that are accessible for binding of an antisense oligo and at the same time identify if these target sites are suitable substrates for cleavage by RNase P holoenzyme. M1GS technology works efficiently in inhibition of viral pathogenesis in immunodeficient mice); Escherichia coli [Lundblad 2010]
- medicine (ability to purify large amounts of M1 RNA, 20fold greater level from transformed cells than that from untransformed cells. M1GSs (tethered to the 3' end of M1 RNA by a spacer of 20-50 nt is a guide sequence (13-16 nt) that base pairs with the target RNA and has an unpaired 3'-RCCA needed for interacting with M1 RNA) degrades the oncogenic chimera BCR-ABL mRNA specifically and halted cancer development in mammalian cells when the guide sequence is designed to target the fusion region); Escherichia coli [McClain 2010a]
- medicine (catalytic RNase P RNA from Synechocystis sp. may be an active agent for Hepatitis C virus interventions); Synechocystis sp. [Sabariegos 2004]
- medicine (construction of external guide sequences (EGSs) from a variant to target the mRNA encoding herpes simplex virus 1 (HSV-1) major transcription regulator ICP4, which is essential for the expression of viral early and late genes and viral growth. The EGS variant induces human RNase P cleavage of ICP4 mRNA sequence 60times better than the EGS generated from a natural pre-tRNA. A decrease of about 97% and 75% in the level of ICP4 gene expression and an inhibition of about 7,000- and 500-fold in viral growth are observed in HSV infected cells expressing the variant and the pre-tRNA-derived EGS, respectively. The study shows that engineered external guide sequences (EGSs) can inhibit HSV-1 gene expression and viral growth. The results demonstrate the potential for engineered EGS RNAs to be developed and used as anti-HSV therapeutics); Homo sapiens [Liu 2016]
- medicine (feasibility to develop Salmonella-mediated gene transfer of RNase P ribozymes as an effective approach for gene-targeting applications); synthetic construct [Bai 2010]
- medicine (two different technologies are developed to use RNase P as a tool for RNA knockdown. In one of these, an external guide sequence (EGS), which mimics a tRNA precursor, a well-known natural RNase P substrate, is used to target an RNA molecule for cleavage by endogenous RNase P. Alternatively, a guide sequence can be attached to M1 RNA, the (catalytic) RNase P RNA subunit of Escherichia coli. The guide sequence is specific for an RNA target, which is subsequently cleaved by the bacterial M1 RNA moiety. These approaches are applicable in both bacteria and eukaryotes. The RNase P EGS and M1GS technologies to knockdown specific RNAs are useful strategy in combating infectious diseases. External guide sequence (EGS) and M1 guide sequence (M1GS) successfully reduced bacterial viability, malaria replication and viral infections in cell cultures, and, to a lesser extent, in multicellular organisms. Salmonella-based oral delivery of EGS and M1GS appears to be an attractive way to combat some viral infections in mice and possibly other organisms); Escherichia coli [Derksen 2015]
- pharmacology (engineered Escherichia coli ribozyme variants are effective in inhibiting HIV infection, the potential of engineering RNase P ribozymes for anti-HIV application); Escherichia coli [Zeng 2012]
- pharmacology (specific external guide sequences offer a possibility for specific decrease of gene expression by inhibition of RNase P); Escherichia coli, Homo sapiens [Gopalan 2002]
- synthesis (the bacterial RNase P ribozyme might be used to release RNAs of interest with homogeneous 3'-OH ends from primary transcripts via site-specific cleavage, overview. Also, T7 transcription of mature tRNAs with clustered G residues at the 5'-end may result in 5'-end heterogeneities, which can be avoided by first transcribing the 5'-precursor tRNA (ptRNA) followed by P RNA-catalyzed processing to release the mature tRNA carrying a homogeneous 5'-monophosphate end); Bacillus subtilis, Escherichia coli, Aquifex aeolicus [Goessringer 2012]

References:
[Gold 1986] Gold, H.A.; Altman, S. Reconstitution of RNAase P activity using inactive subunits from E. coli and HeLa cells (1986), Cell, 44, 243-249.
[Guerrier-Takada 1983] Guerrier-Takada, C.; Gardiner, K.; Marsh, T.; Pace, N.; Altman, S. The RNA moiety of ribonuclease P is the catalytic subunit of the enzyme (1983), Cell, 35, 849-857.
[Kole 1981] Kole, R.; Altman, S. Properties of purified ribonuclease P from Escherichia coli (1981), Biochemistry, 20, 1902-1906.
[Robertson 1972] Robertson, H.D.; Altman, S.; Smith, J.D. Purification and properties of a specific Escherichia coli ribonuclease which cleaves a tyrosine transfer ribonucleic acid precursor (1972), J. Biol. Chem., 247, 5243-5251.
[Hollingsworth 1986] Hollingsworth, M.J.; Martin, N.C. RNase P activity in the mitochondria of Saccharomyces cerevisiae depends on both mitochondrion and nucleus-encoded components (1986), Mol. Cell. Biol., 6, 1058-1064.
[Kline 1981] Kline, L.; Nishikawa, S.; Soel, D. Partial purification of RNase P from Schizosaccharomyces pombe (1981), J. Biol. Chem., 256, 5058-5063.
[Doersen 1985] Doersen, C.J.; Guerrier-Takada, C.; Altman, S.; Attardi, G. Characterization of an RNase P activity from HeLa cell mitochondria. Comparison with the cytosol RNase P activity (1985), J. Biol. Chem., 260, 5942-5949.
[Bowman 1980] Bowman, E.J.; Altman, S. Identification of ribonuclease P activity from chick embryos (1980), Biochim. Biophys. Acta, 613, 439-447.
[Roselli 1990] Roselli, D.M.; Marsh, T.L. Purification and characterization of RNase P from Clostridium sporogenes (1990), Mol. Microbiol., 4, 1393-1400.
[Kilani 2000] Kilani, A.F.; Trang, P.; Jo, S.; Hsu, A.; Kim, J.; Nepomuceno, E.; Liou, K.; Liu, F. RNase P ribozymes selected in vitro to cleave a viral mRNA effectively inhibit its expression in cell culture (2000), J. Biol. Chem., 275, 10611-10622.
[Niranjanakumari 1998] Niranjanakumari, S.; Kurz, J.C.; Fierke, C.A. Expression, purification and characterization of the recombinant ribonuclease P protein component from Bacillus subtilis (1998), Nucleic Acids Res., 26, 3090-3096.
[Andrews 1999] Andrews, A.J.; Brown, J.W. The partial purification of Methanococcus jannaschii RNase P holoenzyme (1999), Nucleic Acids Symp. Ser., 41, 60-62.
[Pascual 1996] Pascual, A.; Vioque, A. Cloning, purification and characterization of the protein subunit of ribonuclease P from the cyanobacterium Synechocystis sp. PCC 6803 (1996), Eur. J. Biochem., 241, 17-24.
[Xiao 2002] Xiao, S.; Scott, F.; Fierke, C.A.; Engelke, D.R. Eukaryotic ribonuclease P: a plurality of ribonucleoprotein enzymes (2002), Annu. Rev. Biochem., 71, 165-189.
[Takagi 2004] Takagi, H.; Watanabe, M.; Kakuta, Y.; Kamachi, R.; Numata, T.; Tanaka, I.; Kimura, M. Crystal structure of the ribonuclease P protein Ph1877p from hyperthermophilic archaeon Pyrococcus horikoshii OT3 (2004), Biochem. Biophys. Res. Commun., 319, 787-794.
[Andrews 2001] Andrews, A.J.; Hall, T.A.; Brown, J.W. Characterization of RNase P holoenzymes from Methanococcus jannaschii and Methanothermobacter thermoautotrophicus (2001), Biol. Chem., 382, 1171-1177.
[Gopalan 2002] Gopalan, V.; Vioque, A.; Altman, S. RNase P: variations and uses (2002), J. Biol. Chem., 277, 6759-6762.
[Xiao 2001] Xiao, S.; Houser-Scott, F.; Engelke, D.R. Eukaryotic ribonuclease P: increased complexity to cope with the nuclear pre-tRNA pathway (2001), J. Cell. Physiol., 187, 11-20.
[Christian 2002b] Christian, E.L.; Zahler, N.H.; Kaye, N.M.; Harris, M.E. Analysis of substrate recognition by the ribonucleoprotein endonuclease RNase P (2002), Methods, 28, 307-322.
[Salavati 2001] Salavati, R.; Panigrahi, A.K.; Stuart, K.D. Mitochondrial ribonuclease P activity of Trypanosoma brucei (2001), Mol. Biochem. Parasitol., 115, 109-117.
[Mann 2003] Mann, H.; Ben-asouli, Y.; Schein, A.; Moussa, S.; Jarrous, N. Eukaryotic RNase P: role of RNA and protein subunits of a primordial catalytic ribonucleoprotein in RNA-based catalysis (2003), Mol. Cell, 12, 925-935.
[Hansen 2001] Hansen, A.; Pfeiffer, T.; Zuleeg, T.; Limmer, S.; Ciesiolka, J.; Feltens, R.; Hartmann, R.K. Exploring the minimal substrate requirements for trans-cleavage by RNase P holoenzymes from Escherichia coli and Bacillus subtilis (2001), Mol. Microbiol., 41, 131-143.
[Paul 2001a] Paul, R.; Lazarev, D.; Altman, S. Characterization of RNase P from Thermotoga maritima (2001), Nucleic Acids Res., 29, 880-885.
[Thomas 2000a] Thomas, B.C.; Li, X.; Gegenheimer, P. Chloroplast ribonuclease P does not utilize the ribozyme-type pre-tRNA cleavage mechanism (2000), RNA, 6, 545-553.
[Thomas 2000b] Thomas, B.C.; Chamberlain, J.; Engelke, D.R.; Gegenheimer, P. Evidence for an RNA-based catalytic mechanism in eukaryotic nuclear ribonuclease P (2000), RNA, 6, 554-562.
[Jarrous 2002] Jarrous, N. Human ribonuclease P: subunits, function, and intranuclear localization (2002), RNA, 8, 1-7.
[Guerrier-Takada 2002] Guerrier-Takada, C.; Eder, P.S.; Gopalan, V.; Altman, S. Purification and characterization of Rpp25, an RNA-binding protein subunit of human ribonuclease P (2002), RNA, 8, 290-295.
[Sabariegos 2004] Sabariegos, R.; Nadal, A.; Beguiristain, N.; Piron, M.; Gomez, J. Catalytic RNase P RNA from Synechocystis sp. cleaves the hepatitis C virus RNA near the AUG start codon (2004), FEBS Lett., 577, 517-522.
[Zou 2004] Zou, H.; Lee, J.; Kilani, A.F.; Kim, K.; Trang, P.; Kim, J.; Liu, F. Engineered RNase P ribozymes increase their cleavage activities and efficacies in inhibiting viral gene expression in cells by enhancing the rate of cleavage and binding of the target mRNA (2004), J. Biol. Chem., 279, 32063-32070.
[Darr 1990] Darr, S.C.; Pace, B.; Pace, N.R. Characterization of ribonuclease P from the archaebacterium Sulfolobus solfataricus. (1990), J. Biol. Chem., 265, 12927-12932.
[Tsai 2006] Tsai, H.Y.; Pulukkunat, D.K.; Woznick, W.K.; Gopalan, V. Functional reconstitution and characterization of Pyrococcus furiosus RNase P (2006), Proc. Natl. Acad. Sci. USA, 103, 16147-16152.
[Amero 2008] Amero, C.D.; Boomershine, W.P.; Xu, Y.; Foster, M. Solution structure of Pyrococcus furiosus RPP21, a component of the archaeal RNase P holoenzyme, and interactions with its RPP29 protein partner (2008), Biochemistry, 47, 11704-11710.
[Berchanski 2008] Berchanski, A.; Lapidot, A. Bacterial RNase P RNA is a drug target for aminoglycoside-arginine conjugates (2008), Bioconjug. Chem., 19, 1896-1906.
[Bassett 2008] Bassett, T.; Harpur, B.; Poon, H.Y.; Kuo, K.H.; Lee, C.H. Effective stimulation of growth in MCF-7 human breast cancer cells by inhibition of syntaxin18 by external guide sequence and ribonuclease P (2008), Cancer Lett., 272, 167-175.
[Vourekas 2009] Vourekas, A.; Vryzaki, E.; Toumpeki, C.; Stamatopoulou, V.; Monastirli, A.; Tsambaos, D.; Drainas, D. Partial purification and characterization of RNase P from human peripheral lymphocytes (2009), Exp. Dermatol., 18, 130-133.
[Suwa 2009] Suwa, S.; Nagai, Y.; Fujimoto, A.; Kikuchi, Y.; Tanaka, T. Analysis on substrate specificity of Escherichia coli ribonuclease P using shape variants of pre-tRNA: proposal of subsites model for substrate shape recognition (2009), J. Biochem., 145, 151-160.
[Honda 2008] Honda, T.; Kakuta, Y.; Kimura, K.; Saho, J.; Kimura, M. Structure of an archaeal homolog of the human protein complex Rpp21-Rpp29 that is a key core component for the assembly of active ribonuclease P (2008), J. Mol. Biol., 384, 652-662.
[Li 2009] Li, D.; Willkomm, D.K.; Hartmann, R.K. Minor changes largely restore catalytic activity of archaeal RNase P RNA from Methanothermobacter thermoautotrophicus (2009), Nucleic Acids Res., 37, 231-242.
[Reiner 2008] Reiner, R.; Krasnov-Yoeli, N.; Dehtiar, Y.; Jarrous, N. Function and assembly of a chromatin-associated RNase P that is required for efficient transcription by RNA polymerase I (2008), PLoS ONE, 3, e4072.
[Coughlin 2008] Coughlin, D.J.; Pleiss, J.A.; Walker, S.C.; Whitworth, G.B.; Engelke, D.R. Genome-wide search for yeast RNase P substrates reveals role in maturation of intron-encoded box C/D small nucleolar RNAs (2008), Proc. Natl. Acad. Sci. USA, 105, 12218-12223.
[Esakova 2008] Esakova, O.; Perederina, A.; Quan, C.; Schmitt, M.E.; Krasilnikov, A.S. Footprinting analysis demonstrates extensive similarity between eukaryotic RNase P and RNase MRP holoenzymes (2008), RNA, 14, 1558-1567.
[Hsieh 2009a] Hsieh, J.; Walker, S.C.; Fierke, C.A.; Engelke, D.R. Pre-tRNA turnover catalyzed by the yeast nuclear RNase P holoenzyme is limited by product release (2009), RNA, 15, 224-234.
[Kazantsev 2009] Kazantsev, A.V.; Krivenko, A.A.; Pace, N.R. Mapping metal-binding sites in the catalytic domain of bacterial RNase P RNA (2009), RNA, 15, 266-276.
[Perederina 2010] Perederina, A.; Esakova, O.; Quan, C.; Khanova, E.; Krasilnikov, A.S. Crystallization and preliminary X-ray diffraction analysis of the P3 RNA domain of yeast ribonuclease MRP in a complex with RNase P/MRP protein components Pop6 and Pop7 (2010), Acta Crystallogr. Sect. F, 66, 76-80.
[Li 2010] Li, D.; Meyer, M.H.; Willkomm, D.K.; Keusgen, M.; Hartmann, R.K. Analysis of bacterial RNase P RNA and protein interaction by a magnetic biosensor technique (2010), Biochimie, 92, 772-778.
[Honda 2010] Honda, T.; Hara, T.; Nan, J.; Zhang, X.; Kimura, M. Archaeal homologs of human RNase P protein pairs Pop5 with Rpp30 and Rpp21 with Rpp29 work on distinct functional domains of the RNA subunit (2010), Biosci. Biotechnol. Biochem., 74, 266-273.
[Lai 2010a] Lai, L.B.; Vioque, A.; Kirsebom, L.A.; Gopalan, V. Unexpected diversity of RNase P, an ancient tRNA processing enzyme: challenges and prospects (2010), FEBS Lett., 584, 287-296.
[Xu 2009] Xu, Y.; Amero, C.D.; Pulukkunat, D.K.; Gopalan, V.; Foster, M.P. Solution structure of an archaeal RNase P binary protein complex: formation of the 30-kDa complex between Pyrococcus furiosus RPP21 and RPP29 is accompanied by coupled protein folding and highlights critical features for protein-protein and protein-RNA in (2009), J. Mol. Biol., 393, 1043-1055.
[McClain 2010a] McClain, W.H.; Lai, L.B.; Gopalan, V. Trials, travails and triumphs: an account of RNA catalysis in RNase P (2010), J. Mol. Biol., 397, 627-646.
[Holzmann 2009] Holzmann, J.; Rossmanith, W. tRNA recognition, processing, and disease: hypotheses around an unorthodox type of RNase P in human mitochondria (2009), Mitochondrion, 9, 284-288.
[Lundblad 2010] Lundblad, E.W.; Altman, S. Inhibition of gene expression by RNase P (2010), New Biotechnol., 27, 212-221.
[Cuzic-Feltens 2009] Cuzic-Feltens, S.; Weber, M.H.; Hartmann, R.K. Investigation of catalysis by bacterial RNase P via LNA and other modifications at the scissile phosphodiester (2009), Nucleic Acids Res., 37, 7638-7653.
[Bai 2010] Bai, Y.; Li, H.; Vu, G.P.; Gong, H.; Umamoto, S.; Zhou, T.; Lu, S.; Liu, F. Salmonella-mediated delivery of RNase P-based ribozymes for inhibition of viral gene expression and replication in human cells (2010), Proc. Natl. Acad. Sci. USA, 107, 7269-7274.
[Hsieh 2009b] Hsieh, J.; Fierke, C.A. Conformational change in the Bacillus subtilis RNase P holoenzyme-pre-tRNA complex enhances substrate affinity and limits cleavage rate (2009), RNA, 15, 1565-1577.
[Stamatopoulou 2010] Stamatopoulou, V.; Toumpeki, C.; Tzakos, A.; Vourekas, A.; Drainas, D. Domain architecture of the DRpp29 protein and its interaction with the RNA subunit of Dictyostelium discoideum RNase P (2010), Biochemistry, 49, 10714-10727.
[Cho 2011] Cho, I.M.; Kazakov, S.A.; Gopalan, V. Evidence for recycling of external guide sequences during cleavage of bipartite substrates in vitro by reconstituted archaeal RNase P (2011), J. Mol. Biol., 405, 1121-1127.
[Lai 2011] Lai, L.B.; Bernal-Bayard, P.; Mohannath, G.; Lai, S.M.; Gopalan, V.; Vioque, A. A functional RNase P protein subunit of bacterial origin in some eukaryotes (2011), Mol. Genet. Genomics, 286, 359-369.
[Gobert 2010] Gobert, A.; Gutmann, B.; Taschner, A.; Goessringer, M.; Holzmann, J.; Hartmann, R.K.; Rossmanith, W.; Giege, P. A single Arabidopsis organellar protein has RNase P activity (2010), Nat. Struct. Mol. Biol., 17, 740-744.
[Reiner 2011] Reiner, R.; Alfiya-Mor, N.; Berrebi-Demma, M.; Wesolowski, D.; Altman, S.; Jarrous, N. RNA binding properties of conserved protein subunits of human RNase P (2011), Nucleic Acids Res., 39, 5704-5714.
[Taschner 2012] Taschner, A.; Weber, C.; Buzet, A.; Hartmann, R.K.; Hartig, A.; Rossmanith, W. Nuclear RNase P of Trypanosoma brucei: a single protein in place of the multicomponent RNA-protein complex (2012), Cell Rep., 2, 19-25.
[Singh 2013] Singh, A.; Chand, D.; Pattanayak, D. Purification and characterization of potato ribonuclease P (2013), J. Plant Biochem. Biotechnol., 22, 425-433.
[Bai 2012] Bai, Y.; Sunkara, N.; Liu, F. Targeting mRNAs by engineered sequence-specific RNase P ribozymes (2012), Methods Mol. Biol., 848, 357-368.
[Goessringer 2012] Goessringer, M.; Helmecke, D.; Hartmann, R.K. Characterization of RNase P RNA activity (2012), Methods Mol. Biol., 848, 61-72.
[Reiter 2012] Reiter, N.J.; Osterman, A.K.; Mondragon, A. The bacterial ribonuclease P holoenzyme requires specific, conserved residues for efficient catalysis and substrate positioning (2012), Nucleic Acids Res., 40, 10384-10393.
[Krehan 2012] Krehan, M.; Heubeck, C.; Menzel, N.; Seibel, P.; Schoen, A. RNase MRP RNA and RNase P activity in plants are associated with a Pop1p containing complex (2012), Nucleic Acids Res., 40, 7956-7966.
[Zeng 2012] Zeng, W.; Chen, Y.C.; Bai, Y.; Trang, P.; Vu, G.P.; Lu, S.; Wu, J.; Liu, F. Effective inhibition of human immunodeficiency virus 1 replication by engineered RNase P ribozyme (2012), PLoS ONE, 7, e51855.
[Kouzuma 2003] Kouzuma, Y.; Mizoguchi, M.; Takagi, H.; Fukuhara, H.; Tsukamoto, M.; Numata, T.; Kimura, M. Reconstitution of archaeal ribonuclease P from RNA and four protein components (2003), Biochem. Biophys. Res. Commun., 306, 666-673 .
[Derksen 2015] Derksen, M.; Mertens, V.; Pruijn, G.J. RNase P-mediated sequence-specific cleavage of RNA by engineered external guide sequences (2015), Biomolecules, 5, 3029-3050 .
[Davies-Sala 2018] Davies-Sala, C.; Jani, S.; Zorreguieta, A.; Tolmasky, M.E. Identification of the Acinetobacter baumannii ribonuclease P catalytic subunit cleavage of a target mRNA in the presence of an external guide sequence (2018), Front. Microbiol., 9, 2408 .
[Singh 2016] Singh, A.; Ramteke, A.K.; Afroz, T.; Batra, J.K. Insight into the role of histidine in RNR motif of protein component of RNase P of M. tuberculosis in catalysis (2016), IUBMB Life, 68, 178-189 .
[Goessringer 2017] Goessringer, M.; Lechner, M.; Brillante, N.; Weber, C.; Rossmanith, W.; Hartmann, R.K. Protein-only RNase P function in Escherichia coli viability, processing defects and differences between PRORP isoenzymes (2017), Nucleic Acids Res., 45, 7441-7454 .
[Perederina 2018] Perederina, A.; Berezin, I.; Krasilnikov, A.S. In vitro reconstitution and analysis of eukaryotic RNase P RNPs (2018), Nucleic Acids Res., 46, 6857-6868 .
[Liu 2016] Liu, J.; Shao, L.; Trang, P.; Yang, Z.; Reeves, M.; Sun, X.; Vu, G.P.; Wang, Y.; Li, H.; Zheng, C.; Lu, S.; Liu, F. Inhibition of herpes simplex virus 1 gene expression and replication by RNase P-associated external guide sequences (2016), Sci. Rep., 6, 27068 .
[Madrigal-Carrillo 2019] Madrigal-Carrillo, E.A.; Diaz-Tufinio, C.A.; Santamaria-Suarez, H.A.; Arciniega, M.; Torres-Larios, A. A screening platform to monitor RNA processing and protein-RNA interactions in ribonuclease P uncovers a small molecule inhibitor (2019), Nucleic Acids Res., 47, 6425-6438.